INSR (insulin receptor)
Homo sapiens, PhosphoSitePlus regulatory sites

Protein type: EC 2.7.10.1; KINASE; Kinase, protein; Membrane protein, integral; Protein kinase, TK; Protein kinase, tyrosine (receptor)
UniProt: P06213-2

Modified sites with a known effect (22):
- Y987 phosphorylation: YASSNPEyLSASDVF | function: activity, induced | note: mutation of site impairs insulin stimulation of PI3K activity. | PMID 1656240
- S989 phosphorylation: SSNPEYLsASDVFPC | function: activity, induced | note: mutation of site impairs insulin stimulation of PI3K activity. | PMID 1656240
- Y992 phosphorylation: DGPLGPLyASSNPEY | function: enzymatic activity, inhibited | PMID 8024702
- Y999 phosphorylation: YASSNPEyLSASDVF | function: activity, induced; molecular association, regulation; receptor internalization, altered; phosphorylation; enzymatic activity, induced | process: cell cycle regulation | protein binding: SOCS3 (induced) | note: IRS-1 and p52Shc phosphorylation, Ras activation; phosphorylation of pp185, activation of glycogen synthesis | PMID 10340378; 10821852; 10852715; 11325969; 1647198; 1658004; 7508445
- Y1011 phosphorylation: DVFPCSVyVPDEWEV | function: enzymatic activity, inhibited | PMID 12707268
- S1033 phosphorylation: LRELGQGsFGMVYEG | domain PK_Tyr_Ser-Thr | function: phosphorylation | note: alanine mutations of S1033, S1062, and S1064 increases tyrosine autophosphorylation of InsR | PMID 10819237
- S1062 phosphorylation: AVKTVNEsASLRERI | domain PK_Tyr_Ser-Thr | function: phosphorylation | note: alanine mutations of S1033, S1062, and S1064 increases tyrosine autophosphorylation of InsR | PMID 10819237
- S1064 phosphorylation: KTVNESAsLRERIEF | domain PK_Tyr_Ser-Thr | function: phosphorylation | note: alanine mutations of S1033, S1062, and S1064 increases tyrosine autophosphorylation of InsR | PMID 10819237
- Y1185 phosphorylation: FGMTRDIyETDYYRK | domain PK_Tyr_Ser-Thr | function: molecular association, regulation; receptor internalization, altered; enzymatic activity, induced | process: signaling pathway regulation | protein binding: IRS2 (induced); APS (induced); PTP1B (induced) | note: morphine-inhibited insulin receptor signaling | PMID 10852715; 12917346; 14690593; 1658004; 22081023; 8024702; 8999839; 9195949
- Y1189 phosphorylation: RDIYETDyYRKGGKG | domain PK_Tyr_Ser-Thr | function: molecular association, regulation; receptor internalization, altered; enzymatic activity, induced | process: signaling pathway regulation; transcription, altered | protein binding: IRS2 (induced); APS (induced); PTP1B (induced) | note: prolactin transcription; insulin pathway regulation | PMID 10852715; 11850117; 14690593; 1658004; 22081023; 34208786; 8024702; 8999839; 9195949
- Y1190 phosphorylation: DIYETDYyRKGGKGL | domain PK_Tyr_Ser-Thr | function: molecular association, regulation; receptor internalization, altered; phosphorylation; enzymatic activity, induced | process: transcription, altered | protein binding: IRS2 (induced); PTP1B (induced) | note: prolactin transcription | PMID 10852715; 11850117; 1658004; 22081023; 8024702; 8999839; 9195949
- S1216 phosphorylation: KDGVFTTsSDMWSFG | domain PK_Tyr_Ser-Thr | function: enzymatic activity, induced | PMID 10866039
- S1217 phosphorylation: DGVFTTSsDMWSFGV | domain PK_Tyr_Ser-Thr | function: enzymatic activity, induced | PMID 10866039
- S1221 phosphorylation: TTSSDMWsFGVVLWE | domain PK_Tyr_Ser-Thr | function: enzymatic activity, induced | PMID 10866039
- S1332 phosphorylation: ENVPLDRsSHCQREE | function: enzymatic activity, inhibited | PMID 8454604
- S1333 phosphorylation: NVPLDRSsHCQREEA | function: enzymatic activity, inhibited | PMID 8454604
- Y1343 phosphorylation: SLGFKRSyEEHIPYT | function: activity, inhibited | process: cell cycle regulation | PMID 2026614
- Y1349 phosphorylation: SYEEHIPyTHMNGGK | function: activity, inhibited | process: cell cycle regulation | PMID 2026614
- S1354 phosphorylation: SSLGFKRsYEEHIPY | function: phosphorylation | note: No difference between non diabetic normal controls and NIDDM patients InsR phosphorylation at S1354 and T1375 | PMID 7615833
- Y1355 phosphorylation: SLGFKRSyEEHIPYT | function: protein conformation; enzymatic activity, induced | process: cell cycle regulation; cell growth, altered | note: antibodies against  Y1355 and Y1361 peptides stimulated cell proliferation.  ; decreases ERK activation; regulates cell proliferation in response to insulin but not IGF-1 on pp120 | PMID 10805733; 10852715; 10940390; 1618780; 1654097
- Y1361 phosphorylation: SYEEHIPyTHMNGGK | function: protein conformation; enzymatic activity, induced | process: cell cycle regulation; cell growth, altered | note: antibodies against  Y1355 and Y1361 peptides stimulated cell proliferation.  ; decreases ERK activation | PMID 10852715; 10940390; 1618780; 1654097
- T1375 phosphorylation: KKNGRILtLPRSNPS | function: enzymatic activity, inhibited; phosphorylation | PMID 7615833; 8454604
